dTDP-L-mycarose:NADP+ 4-oxidoreductase
KEGG reaction R06436

## Equation
dTDP-3-methyl-4-oxo-2,6-dideoxy-L-allose + NADPH + H+ <=> dTDP-L-mycarose + NADP+

## Compounds
NADPH (C00005, C21H30N7O17P3)
NADP+ (C00006, C21H29N7O17P3)
H+ (C00080, H)
dTDP-3-methyl-4-oxo-2,6-dideoxy-L-allose (C11915, C17H26N2O14P2)
dTDP-L-mycarose (C11916, C17H28N2O14P2)

## Substrate-product pairs
NADPH / NADP+ (RC00001)
dTDP-3-methyl-4-oxo-2,6-dideoxy-L-allose / dTDP-L-mycarose (RC00261)

## Pathways
Polyketide sugar unit biosynthesis (map00523)
Metabolic pathways (map01100)
Biosynthesis of secondary metabolites (map01110)
Biosynthesis of nucleotide sugars (map01250)

## Modules
dTDP-L-mycarose biosynthesis (M00798)

## Enzymes
(EC 1.1.1.-)

## Orthologs
dTDP-4-keto-6-deoxy-L-hexose 4-reductase (eryBIV, tylCIV, K13318)

## Comment
4-oxoreductase,EryB4 TylC4
